MNXR165920: phosphatidylinositol deacylase

Reaction: a 1,2-diacyl-sn-glycero-3-phospho-(1D-myo-inositol) + H2O = a 1-acyl-sn-glycero-3-phospho-(1D-myo-inositol) + a fatty acid
Not balanced or not checked.
Compounds:
- a 1,2-diacyl-sn-glycero-3-phospho-(1D-myo-inositol) (MNXM1364165; chebi:57880), C11H16O13P*2, charge -1, SMILES [*]C(=O)OC[C@H](COP(=O)([O-])O[C@@H]1[C@H](O)[C@H](O)[C@@H](O)[C@H](O)[C@H]1O)OC([*])=O
- H2O (WATER; mnx:WATER), H2O, charge 0, SMILES [H]O[H]
- a 1-acyl-sn-glycero-3-phospho-(1D-myo-inositol) (MNXM1370030; chebi:64771), C10H17O12P*, charge -1, SMILES [*]C(=O)OC[C@@H](O)COP(=O)([O-])O[C@@H]1[C@H](O)[C@H](O)[C@@H](O)[C@H](O)[C@H]1O
- a fatty acid (MNXM1371144; chebi:28868), CO2*, charge -1, SMILES [*]C(=O)[O-]
EC numbers: 3.1.1.52 (phosphatidylinositol deacylase)

The same reaction in each source database:
- Rhea 18001: a 1,2-diacyl-sn-glycero-3-phospho-(1D-myo-inositol) + H2O = a 1-acyl-sn-glycero-3-phospho-(1D-myo-inositol) + a fatty acid + H(+)
